Reaction: (E)-hexadec-2-enoyl-CoA + (R)-carnitine = (2E)-hexadecenoyl-l-carnitine + CoA
Not balanced or not checked.

The same reaction in each source database:
- BiGG: Coenzyme A + (2E)-hexadecenoyl-l-carnitine = L-Carnitine + (E)-hexadec-2-enoyl-CoA

Names: Carnitine acyltransferase (C16:1(2E))

Source identifiers: BiGG CATC162E_c
MetaNetX MNXR155047
